Pathway figure: Novel Immune Checkpoints in Esophageal Cancer: From Biomarkers to Therapeutic Targets
Paper: Novel Immune Checkpoints in Esophageal Cancer: From Biomarkers to Therapeutic Targets. Xueyin Zhou, et al. Front Immunol. 2022;13:864202. PMC9163322, F1
Text mining of the figure suggests these Homo sapiens genes: TAM, LAG3, TIGIT

Caption: Tumor microenvironment (TME) in esophageal cancer: tumor cells evade host immunity via a series of cell-extrinsic factors that comprise the TME. Immune checkpoint inhibitors (ICIs) are designed to reverse the TME of immunosuppressive effects, thereby enhancing patients’ immune responses against tumors. As shown in the left section, CD8+ T cell, CD45RO+ T cell, and NK cell contribute to the antitumor immune response. However, some subsets of cells with negative immunomodulatory function play crucial roles in suppressing antitumor effects. Regulatory T cells (Tregs) have been shown to dampen the activity of tumor-infiltrating lymphocytes (TILs). Tumor-associated macrophages (TAMs) and myeloid-derived suppressor cells (MDSCs) also boost the immune evasion of tumor cells. Some tumor cell–intrinsic factors (e.g., PD-L1 expression, tumor mutation load, and MSI-high status) account for the cancer resistance to ICIs. The expression of ICI such as TIGIT and PD-1 may be associated with the exhaustion of TILs. Induced frequency of NK cells in EC is ascribed to TNF-α, which is able to induce the expression of TIM-3 via the NF-κB signaling pathway. The right section depicts the novel ICIs strategies targeting LAG-3, TIM-3, and TIGIT, which aim to reverse the exhaustion or dysfunction states of T cells.
